L-leucine biosynthesis in Methanosarcina acetivorans (strain ATCC 35395 / DSM 2834 / JCM 12185 / C2A)

Class: Amino-acid biosynthesis

Sub-pathway: L-leucine from 3-methyl-2-oxobutanoate
Step 1 of 4: Probable 2-isopropylmalate synthase, gene leuA (MA_4615), UniProt Q8THA5, EC 2.3.3.13
  3-methyl-2-oxobutanoate + acetyl-CoA + H2O = (2S)-2-isopropylmalate + CoA + H(+) [RHEA:21524]
  Cofactors: a divalent metal cation
  Function: Catalyzes the condensation of the acetyl group of acetyl-CoA with 3-methyl-2-oxobutanoate (2-oxoisovalerate) to form 3-carboxy-3-hydroxy-4-methylpentanoate (2-isopropylmalate).
Step 2 of 4: Probable 3-isopropylmalate dehydratase large subunit, gene leuC (MA_1393), UniProt Q8TQZ3, EC 4.2.1.33
  (2R,3S)-3-isopropylmalate = (2S)-2-isopropylmalate [RHEA:32287]
  Cofactors: [4Fe-4S] cluster
  Function: Catalyzes the isomerization between 2-isopropylmalate and 3-isopropylmalate, via the formation of 2-isopropylmaleate.
  Evidence for the pathway: by sequence model
Step 2 of 4: 3-isopropylmalate dehydratase small subunit, gene leuD (MA_0202), UniProt Q8TU71, EC 4.2.1.33
  (2R,3S)-3-isopropylmalate = (2S)-2-isopropylmalate [RHEA:32287]
